propane-1,2-diol:NAD+ 2-oxidoreductase
KEGG reaction R10717

## Equation
Propane-1,2-diol + NAD+ <=> Hydroxyacetone + NADH + H+

## Compounds
NAD+ (C00003, C21H28N7O14P2)
NADH (C00004, C21H29N7O14P2)
H+ (C00080, H)
Propane-1,2-diol (C00583, C3H8O2)
Hydroxyacetone (C05235, C3H6O2)

## Substrate-product pairs
NAD+ / NADH (RC00001)
Propane-1,2-diol / Hydroxyacetone (RC00117)

## Pathways
Propanoate metabolism (map00640)
Metabolic pathways (map01100)

## Enzymes
glycerol dehydrogenase (EC 1.1.1.6)

## Orthologs
glycerol dehydrogenase (gldA, K00005): E. coli gldA
